Type: synthetic organic

Targets:
1. Androgen receptor [Ar] (agonist, selective; pIC50 8.8; rat; PMID 14565775)
2. Androgen receptor [AR] (agonist, selective; pIC50 9.0; human; PMID 10852459)

Ligand: mibolerone